Chitin synthase 1 (CHS1, YNL192W, UniProt P08004); also called Chitin-UDP acetyl-glucosaminyl transferase 1

Organism: Saccharomyces cerevisiae S288C
EC: 2.4.1.16
Location: Cell membrane; Multi-pass membrane protein
General function: Involved in chitin synthase activity
Specific function: Septum formation and repair, especially under certain adverse conditions

Reactions:
Uridine diphosphate-N-acetylglucosamine + Chitin => Uridine 5'-diphosphate + Chitin
Uridine diphosphate-N-acetylglucosamine => chitin + Uridine 5'-diphosphate + hydron

Pathways:
Amino sugar and nucleotide sugar metabolism (PW002413); Amino sugar and nucleotide sugar metabolism (ec00520)

Metabolites:
Uridine diphosphate-N-acetylglucosamine; Uridine 5'-diphosphate; hydron; Chitin

Gene Ontology:
Function: catalytic activity; transferase activity; transferase activity, transferring glycosyl groups; UDP-glycosyltransferase activity; acetylglucosaminyltransferase activity; chitin synthase activity
Process: aminoglycan biosynthetic process; chitin biosynthetic process; metabolic process; primary metabolic process; carbohydrate metabolic process; polysaccharide metabolic process; polysaccharide biosynthetic process

References:
PMID 2941152, PMID 9169873, PMID 12872131, PMID 17330950, PMID 17287358, PMID 18407956